Curated chemical-gene interactions, Comparative Toxicogenomics Database
Organism: Bos taurus

The compound results in decreased activity of protein:
- CAT (PMID 16079130)

Compound: indole (MeSH C030374)
